T-box(Phe) regulon
Clostridium perfringens ATCC 13124, RegPrecise 3

Biological process: Amino acid metabolism
Effector: Phe-tRNA
Regulator family: RF00230
Regulog: T-box(Phe) - Clostridiaceae
Regulator type: RNA regulatory element
Size: 2 genes in 1 operons
Method: comparative genomics reconstruction; positions are relative to the first gene's start codon

Regulated operons:
Operon pheS-pheT
  Element: GATAAAAACATTGAT... at -397 (score 124.5)
  pheS (CPF_2140): Phenylalanyl-tRNA synthetase alpha chain (EC 6.1.1.20)
  pheT (CPF_2139): Phenylalanyl-tRNA synthetase beta chain (EC 6.1.1.20)
